Caption: PLP1 mutations, associated phenotypes, and molecular mechanisms. (A) Different PLP1 mutations result in distinct molecular mechanisms underlying a wide variety of clinical phenotypes (Inoue, ). (B) Mutant PLP1 and associated cellular pathology. Misfolded mutant PLP1 (mutPLP1) accumulates in the ER and evokes ER stress, which triggers unfolded protein response to rescue the cells by reducing translation and increasing ER chaperones, or to turn on the proapoptotic pathway to induce cell death (Southwood et al., ; D'Antonio et al., ; Clayton and Popko, ). Disease-causing mutations in PLP1 is known to cause oligomer formation in the ER (Swanton et al., ), binding to CNX and delayed clearance from the ER (Swanton et al., ), and impaired ER-Golgi trafficking (Numata et al., ).
Paper: Cellular Pathology of Pelizaeus-Merzbacher Disease Involving Chaperones Associated with Endoplasmic Reticulum Stress. Ken Inoue. Front Mol Biosci. 2017;4:7. PMC5323380, F1
Pathway figure: PLP1 mutations, associated phenotypes, and molecular mechanisms
